A biochemical reaction

## Equation
S-Adenosyl-L-methionine + Protein N6-methyl-L-lysine <=> S-Adenosyl-L-homocysteine + Protein N6,N6-dimethyl-L-lysine

## Compounds
- S-Adenosyl-L-methionine (C00019, C15H22N6O5S)
- S-Adenosyl-L-homocysteine (C00021, C14H20N6O5S)
- Protein N6-methyl-L-lysine (C05544, C8H15N3O2R2)
- Protein N6,N6-dimethyl-L-lysine (C05545, C9H17N3O2R2)

## Substrate-product pairs
- S-Adenosyl-L-methionine / S-Adenosyl-L-homocysteine (RC00003)
- Protein N6-methyl-L-lysine / Protein N6,N6-dimethyl-L-lysine (RC00181)

## Pathways
- Lysine degradation (map00310)
- Metabolic pathways (map01100)

Name of this reaction: S-adenosyl-L-methionine:cytochrome-c-L-lysine N6-methyltransferase
KEGG reaction R04866

## Enzymes
- [histone H3]-lysine4 N-trimethyltransferase (EC 2.1.1.354)
- [histone H3]-lysine9 N-trimethyltransferase (EC 2.1.1.355)
- [histone H3]-lysine27 N-trimethyltransferase (EC 2.1.1.356)
- [histone H3]-lysine36 N-dimethyltransferase (EC 2.1.1.357)
- [histone H3]-lysine36 N-trimethyltransferase (EC 2.1.1.359)
- [histone H3]-lysine79 N-trimethyltransferase (EC 2.1.1.360)
- [histone H4]-N-methyl-L-lysine20 N-methyltransferase (EC 2.1.1.362)
- [histone H3]-lysine9 N-dimethyltransferase (EC 2.1.1.368)
- [histone H3]-lysine4 N-dimethyltransferase (EC 2.1.1.370)
- [histone H3]-lysine27 N-dimethyltransferase (EC 2.1.1.371)
- [histone H4]-lysine20 N-trimethyltransferase (EC 2.1.1.372)
- [cytochrome c]-lysine N-methyltransferase (EC 2.1.1.59)
- calmodulin-lysine N-methyltransferase (EC 2.1.1.60)

## Orthologs
- [histone H3]-lysine4 N-trimethyltransferase ASH1L (ASH1L, K06101): human ASH1L
- [histone H3]-lysine4 N-trimethyltransferase MLL1 (MLL1, K09186): human KMT2A
- [histone H3]-lysine4 N-trimethyltransferase MLL2 (MLL2, ALR, K09187): human KMT2D
- [histone H3]-lysine4 N-trimethyltransferase MLL3 (MLL3, K09188): human KMT2C
- [histone H3]-lysine4 N-trimethyltransferase MLL5 (MLL5, K09189): human KMT2E
- [histone H3]-lysine9 N-trimethyltransferase SUV39H (SUV39H, CLR4, K11419): human SUV39H1, SUV39H2
- [histone H3]-lysine9 N-trimethyltransferase EHMT (EHMT, K11420): human EHMT2, EHMT1; Arabidopsis SUVH6, SUVH2, SUVH5, SUVH9, SUVH4
- [histone H3]-lysine4 N-trimethyltransferase SETD1 (SETD1, SET1, K11422): human SETD1B, SETD1A; budding yeast SET1
- [histone H3]-lysine36 N-trimethyltransferase (SETD2, K11423): human SETD2
- [histone H3]-lysine36 N-dimethyltransferase NSD2 (WHSC1, MMSET, K11424): human NSD2
- [histone H3]-lysine4 N-dimethyltransferase / [histone H3]-lysine27 N-dimethyltransferase (WHSC1L1, NSD3, K11425): human NSD3
- [histone H3]-lysine4/36 N-trimethyltransferase SMYD (SMYD, K11426): human SMYD1, SMYD2, SMYD3; Arabidopsis SDG37
- [histone H3]-lysine79 N-trimethyltransferase (DOT1L, DOT1, K11427): human DOT1L; budding yeast DOT1
- [histone H4]-N-methyl-L-lysine20 N-methyltransferase (SUV420H, K11429): human KMT5B, KMT5C
- [histone H3]-lysine27 N-trimethyltransferase EZH2 (EZH2, K11430): human EZH2; Arabidopsis MEA, SWN
- [histone H3]-lysine9 N-trimethyltransferase PRDM2 (PRDM2, RIZ, K11432): human PRDM2
- [histone H3]-lysine36 N-dimethyltransferase SETMAR (SETMAR, K11433): human SETMAR; Arabidopsis SDG20
- [histone H3]-lysine4 N-trimethyltransferase MLL4 (MLL4, K14959): human KMT2B
- [histone H3]-lysine36 N-dimethyltransferase NSD1 (NSD1, K15588): human NSD1
- [histone H3]-lysine27 N-trimethyltransferase EZH1 (EZH1, K17451): human EZH1
- [histone H3]-lysine9 N-trimethyltransferase SETDB2 (SETDB2, K18494): human SETDB2
- [cytochrome c]-lysine N-methyltransferase (CTM1, K18804): budding yeast CTM1
- calmodulin-lysine N-methyltransferase (CAMKMT, K18826): human CAMKMT; Arabidopsis AT4G35987
- [histone H3]-lysine4 N-trimethyltransferase PRDM7/9 (PRDM7_9, K20796): human PRDM7, PRDM9
- [histone H3]-lysine4 N-trimethyltransferase ATXR3 (ATXR3, SDG2, K22748): Arabidopsis SDG2
- [histone H3]-lysine36 N-trimethyltransferase (SET2, K23700): budding yeast SET2
- [histone H3]-lysine9 N-dimethyltransferase (SUVH1, K24405): Arabidopsis SUVH1
- [histone H4]-lysine20 N-trimethyltransferase (SET9, K24407)

## Cross-references
- RHEA: 54199
